Text mining of the figure suggests these Homo sapiens genes: STAR, CYP11A1, CYP17A1, CYP21A2, CYP11B1, CYP11B2

Caption: Primary pathway of steroidogenesis and enzyme inhibition by posaconazole (P). Inhibition of CYP11B and 11βHSD2 leads to excess 11-deoxycorticosterone and cortisol, respectively. Activation of the MR by these hormones results in hypertension and hypokalemia. Abbreviations: 11-DOC, 11-deoxycorticosterone; ACTH, adrenocorticotropic hormone; DHEA, dehydroepiandrosterone; DHT, dihydrotestosterone; MR, mineralocorticoid receptor; P, posaconazole.
Paper: Posaconazole Serum Drug Levels Associated With Pseudohyperaldosteronism. Minh-Vu H Nguyen, et al. Clin Infect Dis. 2020 Jun 15;70(12):2593-2598. PMC7286374, F3
Pathway figure: Primary pathway of steroidogenesis and enzyme inhibition by posaconazole (P)
